C1y-C5x:*-*:C1y+C1z+O1a-C1y+C1z+O5x
KEGG reaction class RC00261 (atom-type changes at the reaction centre, the different atoms and the matched atoms)

Substrate-product pairs:
- Baccatin III / 4alpha,10beta-Diacetoxy-2alpha-benzoyloxy-5beta,20-epoxytax-11-en-1beta,7beta,9alpha,13alpha-tetraol
- Estriol / 16alpha-Hydroxyestrone
- dTDP-3-methyl-4-oxo-2,6-dideoxy-L-allose / dTDP-L-mycarose
- dTDP-L-4-oxovancosamine / dTDP-L-vancosamine
- dTDP-L-4-oxovancosamine / dTDP-L-epivancosamine
- dTDP-4-oxo-5-C-methyl-L-rhamnose / dTDP-5-dimethyl-L-lyxose

Reactions:
- 4alpha,10beta-Diacetoxy-2alpha-benzoyloxy-5beta,20-epoxytax-11-en-1beta,7beta,9alpha,13alpha-tetraol + 2-Oxoglutarate + Oxygen <=> Baccatin III + Succinate + CO2 + H2O (R13843)
- Estriol + NADP+ <=> 16alpha-Hydroxyestrone + NADPH + H+ (R04682)
- dTDP-3-methyl-4-oxo-2,6-dideoxy-L-allose + NADPH + H+ <=> dTDP-L-mycarose + NADP+ (R06436)
- dTDP-L-4-oxovancosamine <=> dTDP-L-vancosamine (R06630)
- dTDP-L-4-oxovancosamine + NADPH + H+ <=> dTDP-L-epivancosamine + NADP+ (R06629)
- Estriol + NAD+ <=> 16alpha-Hydroxyestrone + NADH + H+ (R04681)
- dTDP-4-oxo-5-C-methyl-L-rhamnose + NADH + H+ <=> dTDP-5-dimethyl-L-lyxose + NAD+ (R10459)

Pathways:
- Steroid hormone biosynthesis (rn00140)
- Polyketide sugar unit biosynthesis (rn00523)
- Biosynthesis of vancomycin group antibiotics (rn01055)
- Metabolic pathways (rn01100)
- Biosynthesis of secondary metabolites (rn01110)
- Biosynthesis of nucleotide sugars (rn01250)

Orthologs:
- 17beta-estradiol 17-dehydrogenase [EC:1.1.1.62] (K00044)
- 17beta-estradiol 17-dehydrogenase / very-long-chain 3-oxoacyl-CoA reductase [EC:1.1.1.62 1.1.1.330] (K10251)
- dTDP-4-keto-6-deoxy-L-hexose 4-reductase [EC:1.1.1.-] (K13318)
- 17beta-estradiol 17-dehydrogenase / 3alpha(17beta)-hydroxysteroid dehydrogenase (NAD+) [EC:1.1.1.62 1.1.1.239] (K13368)
- 17beta-estradiol 17-dehydrogenase / all-trans-retinol dehydrogenase (NAD+) / 3alpha(17beta)-hydroxysteroid dehydrogenase (NAD+) [EC:1.1.1.62 1.1.1.105 1.1.1.239] (K13369)
- 17beta-estradiol 17-dehydrogenase / 3alpha(17beta)-hydroxysteroid dehydrogenase (NAD+) / 3-oxoacyl-[acyl-carrier protein] reductase alpha subunit [EC:1.1.1.62 1.1.1.239] (K13370)
- 17beta-estradiol 17-dehydrogenase / 3beta-hydroxysteroid 3-dehydrogenase [EC:1.1.1.62 1.1.1.270] (K13373)
- reductase EvaE (K16439)
- dTDP-4-keto-6-deoxyhexose reductase [EC:1.1.1.-] (K17625)
- reductase VcaE (K18836)
